EC 1.14.14.23: cholesterol 7alpha-monooxygenase

Reaction catalysed:
- cholesterol + reduced [NADPH--hemoprotein reductase] + O2 = 7alpha-hydroxycholesterol + oxidized [NADPH--hemoprotein reductase] + H2O + H(+)
Other names: cholesterol 7alpha-hydroxylase; CYP7A1
Comments:
- Catalyzes the first step in the biosynthesis of bile acids.
- The direct electron donor to the enzyme is EC 1.6.2.4.
- Formerly EC 1.14.13.17.
Class: Oxidoreductases (EC 1.-.-.-) > Acting on paired donors, with incorporation or reduction of molecular oxygen. The oxygen incorporated need not be derived from O2 (EC 1.14.-.-) > With reduced flavin or flavoprotein as one donor, and incorporation of one atom of oxygen (EC 1.14.14.-)
Rhea reactions: cholesterol + reduced [NADPH--hemoprotein reductase] + O2 = 7alpha-hydroxycholesterol + oxidized [NADPH--hemoprotein reductase] + H2O + H(+) (RHEA:21812)
Cofactors recorded on its proteins: heme (6)
Pathways recorded on its proteins:
- Lipid metabolism; bile acid biosynthesis (6)
- Steroid metabolism; cholesterol degradation (5)

Swiss-Prot proteins (6 in 6 organisms):
- Cricetulus griseus (Chinese hamster) (Cricetulus barabensis griseus): CYP7A1 (P46634)
- Homo sapiens (Human): CYP7A1 (P22680)
- Mus musculus (Mouse): Cyp7a1 (Q64505)
- Oryctolagus cuniculus (Rabbit): CYP7A1 (P51542)
- Rattus norvegicus (Rat): Cyp7a1 (P18125)
- Sus scrofa (Pig): CYP7A1 (O46491)
